MNXR202078: reaction in the MetaNetX namespace

Reaction: O-3-hydroxybutanoyl-(R)-carnitine [side 1] = O-3-hydroxybutanoyl-(R)-carnitine [side 2]
Mass and charge balanced. Transport between compartments.
Compounds:
- O-3-hydroxybutanoyl-(R)-carnitine (MNXM117467; chebi:84842), C11H21NO5, charge 0, SMILES CC(O)CC(=O)O[C@H](CC(=O)[O-])C[N+](C)(C)C

The same reaction in each source database:
- Rhea 74323: O-3-hydroxybutanoyl-(R)-carnitine(in) = O-3-hydroxybutanoyl-(R)-carnitine(out)
- VMH 3BCRNtr: 3-hydroxy butyryl carnitine [extracellular] => 3-hydroxy butyryl carnitine [cytosol]
- VMH BCRNe: 3-hydroxy butyryl carnitine [cytosol] => 3-hydroxy butyryl carnitine [extracellular]
